phosphoramidon
Rattus norvegicus, Comparative Toxicogenomics Database, MeSH C008890

Phosphoramidon results in decreased expression of protein:
- Edn1, Lep (PMID 16391412)

Phosphoramidon results in increased expression of protein:
- Ednrb (PMID 15007106)

Interactions in context:
- phosphoramidon inhibits the reaction [AGT protein results in increased expression of EDNRA protein] (PMID 15007106)
- EDN1 protein inhibits the reaction [phosphoramidon inhibits the reaction [Indomethacin results in increased activity of ECE1 protein]] (PMID 16280098)
- phosphoramidon inhibits the reaction [Indomethacin results in increased activity of ECE1 protein] (PMID 16280098)
- phosphoramidon inhibits the reaction [Indomethacin results in increased expression of ECE1 protein] (PMID 11145282)
- EDN1 protein inhibits the reaction [phosphoramidon inhibits the reaction [Indomethacin results in increased expression of EDN1 protein]] (PMID 16280098)
- phosphoramidon inhibits the reaction [Indomethacin results in increased expression of EDN1 protein] (PMID 11145282, 16280098)
- phosphoramidon inhibits the reaction [Phenylephrine results in increased expression of EDNRA protein] (PMID 15007106)
- phosphoramidon inhibits the reaction [Morphine results in decreased expression of ICAM1 protein alternative form] (PMID 10070497)
- phosphoramidon inhibits the reaction [Morphine results in increased activity of MME protein] (PMID 10070497)
- phosphoramidon inhibits the reaction [Morphine results in decreased expression of SELL protein alternative form] (PMID 10070497)
- [TAC1 protein co-treated with phosphoramidon] results in increased uptake of Oxygen (PMID 9808699)

Effects on cell and tissue processes:
- phosphoramidon inhibits the reaction [EDN1 protein results in increased positive regulation of systemic arterial blood pressure], in Cardiovascular System (PMID 10669576)
